MNXR110791: 4,5-dihydro-4-hydroxy-5-S-glutathionyl-benzo[a]pyrene glutathione-lyase (epoxide-forming)

Reaction: 4,5-Dihydro-4-hydroxy-5-S-glutathionyl-benzo[a]pyrene (MNXM1101189) = H(+) (MNXM1) + glutathione (MNXM490899) + Benzo[a]pyrene-4,5-oxide (MNXM7104)
Mass and charge balanced.
EC numbers: 2.5.1.18 (glutathione transferase)

The same reaction in each source database:
- KEGG R07083 (4,5-dihydro-4-hydroxy-5-S-glutathionyl-benzo[a]pyrene glutathione-lyase (epoxide-forming)): Benzo[a]pyrene-4,5-oxide + Glutathione <=> 4,5-Dihydro-4-hydroxy-5-S-glutathionyl-benzo[a]pyrene
- ModelSEED rxn04886 (4,5-dihydro-4-hydroxy-5-S-glutathionyl-benzo[a]pyrene glutathione-lyase (epoxide-forming); Benzo[a]pyrene-4,5-oxide:glutathione R-transferase; R07083): GSH + Benzo[a]pyrene-4,5-oxide = 4,5-Dihydro-4-hydroxy-5-S-glutathionyl-benzo[a]pyrene
- VMH HMR_6995: 4,5-Dihydro-4-Hydroxy-5-S-Glutathionyl-Benzo[A]Pyrene => h + Reduced glutathione + Benzo[a]pyrene-4,5-oxide
